Candidate Mus musculus genes, from OCR of the figure and alias matching: Hjv, Smad4, Stat3

Caption: Proposed mechanism of the inter-relationship between hepcidinand HJVexpression during the inflammatory response, and the effect on iron flux. LPS is taken up by Kupffer cells via TLR-4 and induces TNF-α, IL-1, and IL-6. TNF-α suppresses HJV expression via a TNFRE within the HJV promoter, while IL-6 induces hepcidin expression via the STAT3 pathway. LPS also represses the expression of BMPs (2, 4, and 6), via an as yet unknown mechanism. Thus, iron sensing by the BMPs, HJV and BMP receptor involved in regulating hepcidin is abrogated whereas inflammatory signalling by IL-6 through hepcidin remains intact.
Paper: Tumour necrosis factor alpha downregulates human hemojuvelin expression via a novel response element within its promoter. Mohamed Fouda Salama, et al. J Biomed Sci. 2012;19(1):83-83. PMC3500654, F7
Pathway figure: The inter-relationship between hepcidinand HJVexpression during the inflammatory response, and the effect on iron flux
